A KEGG ortholog group

Reactions catalysed:
* 1-Hydroxy-2-naphthoate + Oxygen <=> (3Z)-4-(2-Carboxyphenyl)-2-oxobut-3-enoate (R07657)

Pathways:
* Polycyclic aromatic hydrocarbon degradation (map00624)
* Microbial metabolism in diverse environments (map01120)

Functional classification:
* Enzymes > 1. Oxidoreductases > 1.13  Acting on single donors with incorporation of molecular oxygen (oxygenases) > 1.13.11  With incorporation of two atoms of oxygen > 1.13.11.38  1-hydroxy-2-naphthoate 1,2-dioxygenase

This ortholog is 1-hydroxy-2-naphthoate dioxygenase.
KEGG ortholog K11948
Symbol: phdI
EC: 1.13.11.38

Cross-references:
* COG: COG3435
* GO: 0018582

References:
* Pagnout C et al. Isolation and characterization of a gene cluster involved in PAH degradation in Mycobacterium sp. strain SNP11: expression in Mycobacterium smegmatis mc(2)155. Res Microbiol 158:175-86 (2007) doi:10.1016/j.resmic.2006.11.002
* Stingley RL et al. Molecular characterization of a phenanthrene degradation pathway in Mycobacterium vanbaalenii PYR-1. Biochem Biophys Res Commun 322:133-46 (2004) doi:10.1016/j.bbrc.2004.07.089
